microRNA: hsa-miR-3130-3p
Species: Mus musculus
Database: miRTarBase
Content: experimentally tested microRNA to target interactions; genes are those of the organism named

Weak evidence from HITS-CLIP聽, PMID 24038734 (2):
Gtpbp1, Klf6
